Relations of Homo sapiens 3'-phosphonato-5'-adenylyl sulfate(4-) in HumanCyc, through Pathway Commons
The pairs below are inferred automatically from reactions and complexes. Any citations are for those, not for the pair itself.

3'-phosphonato-5'-adenylyl sulfate(4-) is used to produce alkyl sulfate; androsterone sulfate(1-); aryl sulfate; cholesterol sulfate(1-) [PMID 11416019, 12145317, 12730293]; cortisol 21-sulfate(1-); dehydroepiandrosterone sulfate(1-) [PMID 1588921, 2268288, 8185618, 11457664, 11535246]; estrone 3-sulfate(1-) [PMID 8185618, 11535246]; indoxyl sulfate(1-); keratan sulfate; p-cresol sulfate(1-); pregnenolone sulfate(1-); sulfoglycolithocholate(2-); taurolithocholic acid sulfate(2-); testosterone sulfate(1-).
3'-phosphonato-5'-adenylyl sulfate(4-) reacts with alcohol; androsterone; cerebroside; cholesterol [PMID 9799594, 11416019, 12145317, 12730293]; chondroitin 4'-sulfate; cortisol; dehydroepiandrosterone [PMID 1588921, 2268288, 8185618, 11457664, 11535246]; estrone [PMID 7678732, 7779757, 8185618, 11535246]; glycolithocholate; indoxyl; p-cresol; phenols; pregnenolone [PMID 9799594, 11457664, 12145317]; taurolithocholate [PMID 2268288]; testosterone [PMID 1588921, 16399349].